MNXR205586: reaction in the MetaNetX namespace

Reaction: NADH (MNXM10) + acetyl-CoA (MNXM1104266) + diphosphate (MNXM11) + 9'-Carboxy-alpha-chromanol (MNXM39475) + AMP (MNXM728294) + H2O2 (MNXM732620) = 11'-Carboxy-alpha-chromanol (MNXM33074) + ATP (MNXM3) + CoA (MNXM727276) + O2 (MNXM735438) + NAD(+) (MNXM8)
Not balanced or not checked.
Compounds:
- NADH (MNXM10; chebi:57945), C21H27N7O14P2, charge -2, SMILES NC(=O)C1=CN([C@@H]2O[C@H](COP(=O)([O-])OP(=O)([O-])OC[C@H]3O[C@@H](N4C=NC5=C4N=CN=C5N)[C@H](O)[C@@H]3O)[C@@H](O)[C@H]2O)C=CC1
- acetyl-CoA (MNXM1104266; chebi:57288), C23H34N7O17P3S, charge -4, SMILES CC(=O)SCCNC(=O)CCNC(=O)[C@H](O)C(C)(C)COP(=O)([O-])OP(=O)([O-])OC[C@H]1O[C@@H](N2C=NC3=C2N=CN=C3N)[C@H](O)[C@@H]1OP(=O)([O-])[O-]
- diphosphate (MNXM11; chebi:33019), HO7P2, charge -3, SMILES [H]OP(=O)([O-])OP(=O)([O-])[O-]
- 9'-Carboxy-alpha-chromanol (MNXM39475; chebi:175124), C24H38O4, charge 0, SMILES CC1=C(C)C2=C(CC[C@](C)(CCC[C@@H](C)CCCC(C)C(=O)O)O2)C(C)=C1O
- AMP (MNXM728294; chebi:456215), C10H12N5O7P, charge -2, SMILES NC1=NC=NC2=C1N=CN2[C@@H]1O[C@H](COP(=O)([O-])[O-])[C@@H](O)[C@H]1O
- H2O2 (MNXM732620; chebi:16240), H2O2, charge 0, SMILES [H]OO[H]
- 11'-Carboxy-alpha-chromanol (MNXM33074; chebi:172659), C26H42O4, charge 0, SMILES CC1=C(C)C2=C(CC[C@@](C)(CCC[C@@H](C)CCC[C@@H](C)CCC(=O)O)O2)C(C)=C1O
- ATP (MNXM3; chebi:30616), C10H12N5O13P3, charge -4, SMILES NC1=NC=NC2=C1N=CN2[C@@H]1O[C@H](COP(=O)([O-])OP(=O)([O-])OP(=O)([O-])[O-])[C@@H](O)[C@H]1O
- CoA (MNXM727276; chebi:57287), C21H32N7O16P3S, charge -4, SMILES CC(C)(COP(=O)([O-])OP(=O)([O-])OC[C@H]1O[C@@H](N2C=NC3=C2N=CN=C3N)[C@H](O)[C@@H]1OP(=O)([O-])[O-])[C@@H](O)C(=O)NCCC(=O)NCCS
- O2 (MNXM735438; chebi:15379), O2, charge 0, SMILES O=O
- NAD(+) (MNXM8; chebi:57540), C21H26N7O14P2, charge -1, SMILES NC(=O)C1=CC=C[N+]([C@@H]2O[C@H](COP(=O)([O-])OP(=O)([O-])OC[C@H]3O[C@@H](N4C=NC5=C4N=CN=C5N)[C@H](O)[C@@H]3O)[C@@H](O)[C@H]2O)=C1

The same reaction in each source database:
- VMH HMR_6484: Water + O2 + h + Nicotinamide adenine dinucleotide + Coenzyme A + ATP + 11-Carboxy-alpha-chromanol => Nicotinamide adenine dinucleotide - reduced + Acetyl-CoA + AMP + Diphosphate + Hydrogen peroxide + 9-Carboxy-alpha-chromanol + hydroxide ion
